trans-epoxysuccinate hydrolase
Rhea reaction RHEA:20740

Enzyme classification: EC 3.3.2.4, trans-epoxysuccinate hydrolase
Equation: trans-2,3-epoxysuccinate + H2O = (2R,3S)-tartrate
Left side:
- trans-2,3-epoxysuccinate [trans-2,3-epoxysuccinate(2−)]: CHEBI:57558; formula C4H2O5, charge -2; SMILES O=C([O-])[C@@H]1O[C@H]1C(=O)[O-]
- H2O [water]: CHEBI:15377; formula H2O, charge 0; SMILES O
Right side:
- (2R,3S)-tartrate [meso-tartrate(2−)]: CHEBI:30928; formula C4H4O6, charge -2; SMILES O=C([O-])[C@@H](O)[C@@H](O)C(=O)[O-]
Reaction SMILES (left to right): O=C([O-])[C@@H]1O[C@H]1C(=O)[O-].[H]O[H]>>O=C([O-])[C@@H](O)[C@@H](O)C(=O)[O-]
Status: approved, chemically balanced.
Gene Ontology function: GO:0050345 trans-epoxysuccinate hydrolase activity
Cross-references: MetaCyc TRANS-EPOXYSUCCINATE-HYDROLASE-RXN; KEGG R02547

Literature: PMID:5782001
